Organism: Homo sapiens

Regulation collected from pathway and interaction resources:
- Transcription factors without a cited paper, each regulates transcription of [this gene product]: E2F1 [PAZAR, RegNetwork, TRED, DoRothEA confidence A]
- Binding partners, no direction known: KCNB1 [BioGRID, HINT, HPRD, Lit-BM-17; PMID 26242757, 12060745, 19074135]

Intercellular roles and location: cell surface, intracellular, ion channel, peripheral, plasma membrane, receptor, transmembrane, transporter

Target: KCNG4
Identifier: Q8TDN1
Protein name: Voltage-gated potassium channel regulatory subunit KCNG4